# ASRGL1
Organism: Homo sapiens

Complexes listed under this subunit:
1. ASRGL1 x2 [PDB; PDB:4osy, PDB:4o0f, PDB:4o0c, PDB:4zm9, PDB:4pvq, PDB:4o0g, PDB:4pvs, PDB:4o0h]